Anthocyanin biosynthesis in Vitis vinifera (Grape)

Class: Pigment biosynthesis

Member: Dihydroflavonol 4-reductase, gene DFR, UniProt P51110, EC 1.1.1.219, 1.1.1.234
  a (2R,3S,4S)-leucoanthocyanidin + NADP(+) = a (2R,3R)-dihydroflavonol + NADPH + H(+) [RHEA:54444]
  (2S)-flavan-4-ol + NADP(+) = (2S)-flavanone + NADPH + H(+) [RHEA:11228]
  Function: Bifunctional enzyme involved in flavonoid metabolism.
Member: Flavonoid 3',5'-methyltransferase, gene FAOMT, UniProt C7AE94, EC 2.1.1.267
  S-adenosyl-L-methionine + a 3'-hydroxyflavonoid = S-adenosyl-L-homocysteine + a 3'-methoxyflavonoid. PMID:19525322, PMID:20580386
  S-adenosyl-L-methionine + a 5'-hydroxy-3'-methoxyflavonoid = S-adenosyl-L-homocysteine + a 3',5'-dimethoxyflavonoid.
  Cofactors: a divalent metal cation
  Location: Cytoplasm
  Evidence for the pathway: experimental (PMID:19525322, PMID:20580386)
Member: Leucoanthocyanidin dioxygenase, UniProt P51093, EC 1.14.20.4
  a (2R,3S,4S)-leucoanthocyanidin + 2-oxoglutarate + O2 = a 4-H-anthocyanidin with a 3-hydroxy group + succinate + CO2 + 2 H2O [RHEA:54432]
  Cofactors: Fe cation, L-ascorbate
Member: Anthocyanidin 3-O-glucosyltransferase UFGT, gene UFGT, UniProt P51094, EC 2.4.1.115, 2.4.1.91
  an anthocyanidin + UDP-alpha-D-glucose + H(+) => an anthocyanidin 3-O-beta-D-glucoside + UDP [RHEA:20093] PMID:16482224, PMID:9535914
  cyanidin + UDP-alpha-D-glucose => cyanidin 3-O-beta-D-glucoside + UDP + H(+) [RHEA:60100] PMID:16482224, PMID:9535914
  delphinidin + UDP-alpha-D-glucose => delphinidin 3-O-beta-D-glucoside + UDP [RHEA:61500] PMID:9535914
  peonidin + UDP-alpha-D-glucose => peonidin 3-O-beta-D-glucoside + UDP [RHEA:61508] PMID:9535914
  pelargonidin + UDP-alpha-D-glucose => pelargonidin 3-O-beta-D-glucoside + UDP [RHEA:61504] PMID:9535914
  malvidin + UDP-alpha-D-glucose => malvidin 3-O-beta-D-glucoside + UDP [RHEA:61512] PMID:9535914
  a flavonol 3-O-beta-D-glucoside + UDP + H(+) => a flavonol + UDP-alpha-D-glucose [RHEA:22300] PMID:16482224, PMID:9535914
  Regulation: Inhibited by Mn(2+) and Zn(2+).
